L-2-Amino-4-methylenepentanedioic acid
Organism: Homo sapiens

Receptors in cell-cell communication lists:
GRM1 (Metabotropic glutamate receptor 1): listed by MetaLinksDB; metabolite binding; score 265
GRM2 (Metabotropic glutamate receptor 2): listed by MetaLinksDB; metabolite binding; score 229